GDPD1 (Lysophospholipase D GDPD1, Q8N9F7), Homo sapiens

Lipid metabolism enzyme curated in SwissLipids (SLP:000001718). Curated reactions: 5.

- 1 H2O + 1 1-O-(1Z-octadecenyl)-sn-glycero-3-phospho-(N-hexadecanoyl)-ethanolamine => 1 N-hexadecanoyl ethanolamine + 1 H+ + 1 1-(1Z-octadecenyl)-sn-glycero-3-phosphate [RHEA:53185]
- 1 1-(9Z-octadecenoyl)-sn-glycero-3-phospho-(N-hexadecanoyl)-ethanolamine + 1 H2O => 1 N-hexadecanoyl ethanolamine + 1 H+ + 1 1-(9Z-octadecenoyl)-sn-glycero-3-phosphate [RHEA:53169]
- 1 H2O + 1 1-(9Z-octadecenoyl)-sn-glycero-3-phospho-(N-(9Z-octadecenoyl))-ethanolamine => 1 1-(9Z-octadecenoyl)-sn-glycero-3-phosphate + 1 H+ + 1 N-(9Z-octadecenoyl) ethanolamine [RHEA:56461]
- 1-(9Z-octadecenoyl)-sn-glycero-3-phospho-(N-(5Z,8Z,11Z,14Z-eicosatetraenoyl))-ethanolamine + H2O => 1-(9Z-octadecenoyl)-sn-glycero-3-phosphate + H+ + anandamide [RHEA:45545]
- H2O + N-hexadecanoyl-sn-glycero-3-phosphoethanolamine => H+ + N-hexadecanoyl ethanolamine + sn-glycerol 3-phosphate [RHEA:45437]